Kinetic measurements of one enzymatic reaction
Fusarium solani: poly(ethylene terephthalate) hydrolase (EC 3.1.1.101).
  - forward direction
Fusarium vanettenii: poly(ethylene terephthalate) hydrolase (EC 3.1.1.101), CUT1 (P00590). Source: An engineered PET depolymerase to break down and recycle plastic bottles (PMID 32269349).
  - forward direction
Humicola insolens: poly(ethylene terephthalate) hydrolase (EC 3.1.1.101), A0A075B5G4.
  - forward direction
Ideonella sakaiensis: poly(ethylene terephthalate) hydrolase (EC 3.1.1.101), ISF6_4831 (A0A0K8P6T7). Source: An engineered PET depolymerase to break down and recycle plastic bottles (PMID 32269349).
  - forward direction
Pseudomonas mendocina: poly(ethylene terephthalate) hydrolase (EC 3.1.1.101), Pmen_4204 (A4Y035).
  - forward direction
Thermobifida fusca: poly(ethylene terephthalate) hydrolase (EC 3.1.1.101), Q6A0I3. Source: An engineered PET depolymerase to break down and recycle plastic bottles (PMID 32269349).
  - forward direction
Thermobifida fusca: poly(ethylene terephthalate) hydrolase (EC 3.1.1.101), cut2 (Q6A0I4). Source: An engineered PET depolymerase to break down and recycle plastic bottles (PMID 32269349).
  - forward direction
unknown prokaryotic organism: poly(ethylene terephthalate) hydrolase (EC 3.1.1.101), G9BY57. Source: Isolation of a novel cutinase homolog with polyethylene terephthalate-degrading activity from leaf-branch compost by using a metagenomic approach (PMID 22194294).
  - forward direction
unknown prokaryotic organism: poly(ethylene terephthalate) hydrolase (EC 3.1.1.101), G9BY57. Source: An engineered PET depolymerase to break down and recycle plastic bottles (PMID 32269349).
  - forward direction

Reaction: H2O + Poly(ethylene terephthalate) <-> Glycol + Terephthalate (SABIO-RK)